Organism: Homo sapiens

Regulation collected from pathway and interaction resources:
ATM (Serine-protein kinase ATM) acts on [this gene product] [SPIKE; PMID 17525332]
ATR (Serine/threonine-protein kinase ATR) acts on [this gene product] [SPIKE; PMID 18077418]
CSNK2A1 (Casein kinase II subunit alpha) acts on [this gene product] [PhosphoSite; PMID 30041613]
Phosphorylation at Thr32 by CSNK2A1 [PhosphoSite]

Intercellular roles and location: intracellular

Target: ZC3H8
Identifier: Q8N5P1
Protein name: Zinc finger CCCH domain-containing protein 8